Paraquat
organism not stated, Comparative Toxicogenomics Database, MeSH D010269

Paraquat results in decreased activity of protein:
- ACHE, GPT (PMID 11281253)

Paraquat results in increased activity of protein:
- CAT, G6PD (PMID 7522492)

Paraquat affects the activity of protein:
- NOS1 (PMID 11113575)

Paraquat affects the folding of protein:
- SNCA (PMID 11445065)

Paraquat results in increased expression of mRNA:
- SOD1 (PMID 10446154)

Interactions in context:
- [Paraquat co-treated with Dopamine] results in increased expression of HMOX1 protein (PMID 21735318)
- MAP3K5 protein results in increased susceptibility to Paraquat (PMID 20929985)
- diphenyliodonium inhibits the reaction [Paraquat promotes the reaction [NOS1 protein affects the secretion of Superoxides]] (PMID 11113575)
- Paraquat promotes the reaction [NOS1 protein affects the secretion of Superoxides] (PMID 11113575)
- PARK7 protein results in decreased susceptibility to Paraquat (PMID 22043175)
- Paraquat promotes the reaction [PML protein binds to PML protein] (PMID 20609355)
- PRKN protein results in decreased susceptibility to Paraquat (PMID 22043175)

Effects on cell and tissue processes:
- Paraquat promotes the reaction [Bleomycin results in increased DNA catabolic process] (PMID 7062279)
- Melatonin inhibits the reaction [Paraquat results in increased membrane lipid catabolic process] (PMID 9928448)
- Paraquat results in increased membrane lipid catabolic process (PMID 9928448)
- [Dopamine co-treated with Paraquat] affects regulation of membrane permeability, in Dopaminergic Neurons, Cell Line, Transformed (PMID 21735318)
- Melatonin inhibits the reaction [Paraquat results in increased response to oxidative stress] (PMID 9288572)
- Paraquat results in increased response to oxidative stress (PMID 9288572)
